Relations between molecules in a Homo sapiens pathway from PathBank.
The pairs below are inferred automatically from reactions and complexes. Any citations are for those, not for the pair itself.

- AGPAT1 catalyses a step that precedes the step catalysed by LIPC, PLPP1, PLPP2.
- ALDH3A1 catalyses a step that precedes the step catalysed by GLYCTK [PMID 4561013, 6884990, 12810727, 12815048].
- GLYCTK catalyses a step that precedes the step catalysed by ALDH3A1 [PMID 220505, 5671058, 11579996, 11946484].
- Each of GPAM, LIPC catalyses a step that precedes the step catalysed by AGPAT1.
- GPD2 catalyses a step that precedes the step catalysed by GPAM.
- LPL catalyses a step that precedes the step catalysed by LIPC.
- water is consumed under control of LPL, PLPP1.
- palmitoyl-CoA is consumed under control of AGPAT1, GPAM.
- 1-palmitoyl-sn-glycerol 3-phosphate is consumed under control of AGPAT1.
- sn-glycerol 3-phosphate is consumed under control of GPAM, GPD1.
- dihydroxyacetone phosphate is consumed under control of GPD1, GPD2.
- 1,4-benzoquinone is consumed under control of GPD2.
- 3-phosphoglyceric acid is consumed under control of GLYCTK.
- alditol is consumed under control of AKR1B1.
- DG(16:0/16:0/0:0) is consumed under control of AGPAT1, LIPC.
- D-glyceric acid is consumed under control of ALDH3A1, GLYCTK.
- glyceraldehyde is consumed under control of AKR1B1, ALDH3A1.
- 1,2-dihexadecanoyl-sn-glycerol-3-phosphate is consumed under control of PLPP1 [PMID 8498538]; PLPP2.
- 2-palmitoylglycerol is consumed under control of LIPC.
- tripalmitin is consumed under control of LIPC, LPL.
- water is used to produce DG(16:0/16:0/0:0), hexadecanoic acid, phosphate(3-).
- ATP is used to produce 1,2-dihexadecanoyl-sn-glycerol-3-phosphate, ADP.
- palmitoyl-CoA is used to produce 1,2-dihexadecanoyl-sn-glycerol-3-phosphate, 1-palmitoyl-sn-glycerol 3-phosphate, Coenzyme A, tripalmitin.
- 1-palmitoyl-sn-glycerol 3-phosphate is used to produce 1,2-dihexadecanoyl-sn-glycerol-3-phosphate, Coenzyme A.
- sn-glycerol 3-phosphate is used to produce 1-palmitoyl-sn-glycerol 3-phosphate, Coenzyme A, dihydroxyacetone phosphate.
- Each of dihydroxyacetone phosphate, 1,4-benzoquinone is used to produce hydroquinone, sn-glycerol 3-phosphate.
- 3-phosphoglyceric acid is used to produce D-glyceric acid.
- alditol is used to produce glyceraldehyde, sn-glycerol 3-phosphate.
- DG(16:0/16:0/0:0) is used to produce 1,2-dihexadecanoyl-sn-glycerol-3-phosphate, 2-palmitoylglycerol, ADP, Coenzyme A, hexadecanoic acid, tripalmitin.
- D-glyceric acid is used to produce 3-phosphoglyceric acid, ATP, glyceraldehyde.
- glyceraldehyde is used to produce D-glyceric acid, alditol.
- 1,2-dihexadecanoyl-sn-glycerol-3-phosphate is used to produce DG(16:0/16:0/0:0), phosphate(3-).
- 2-palmitoylglycerol is used to produce alditol, hexadecanoic acid.
- tripalmitin is used to produce DG(16:0/16:0/0:0), hexadecanoic acid.
- AGPAT1 controls production of 1,2-dihexadecanoyl-sn-glycerol-3-phosphate, Coenzyme A, tripalmitin.
- AKR1B1 controls production of alditol, glyceraldehyde.
- ALDH3A1 controls production of D-glyceric acid, glyceraldehyde.
- GLYCTK controls production of 3-phosphoglyceric acid, D-glyceric acid.
- GPAM controls production of 1-palmitoyl-sn-glycerol 3-phosphate, Coenzyme A.
- GPD1 controls production of dihydroxyacetone phosphate, sn-glycerol 3-phosphate.
- GPD2 controls production of hydroquinone, sn-glycerol 3-phosphate.
- LIPC controls production of 2-palmitoylglycerol, DG(16:0/16:0/0:0), alditol, hexadecanoic acid.
- LPL controls production of DG(16:0/16:0/0:0), hexadecanoic acid.
- PLPP1 controls production of DG(16:0/16:0/0:0), phosphate(3-).
- PLPP2 controls production of DG(16:0/16:0/0:0).
- water reacts with 1,2-dihexadecanoyl-sn-glycerol-3-phosphate, tripalmitin.
- ATP reacts with DG(16:0/16:0/0:0).
- palmitoyl-CoA reacts with 1-palmitoyl-sn-glycerol 3-phosphate, DG(16:0/16:0/0:0), sn-glycerol 3-phosphate.
- dihydroxyacetone phosphate reacts with 1,4-benzoquinone.
- ADP reacts with D-glyceric acid.

Genes (11): AGPAT1, AKR1B1, ALDH3A1, GLYCTK, GPAM, GPD1, GPD2, LIPC, LPL, PLPP1, PLPP2
Small molecules (20): 1,2-dihexadecanoyl-sn-glycerol-3-phosphate; 1,4-benzoquinone; 1-palmitoyl-sn-glycerol 3-phosphate; 2-palmitoylglycerol; 3-phosphoglyceric acid; ADP; ATP; Coenzyme A; D-glyceric acid; DG(16:0/16:0/0:0); alditol; dihydroxyacetone phosphate; glyceraldehyde; hexadecanoic acid; hydroquinone; palmitoyl-CoA; phosphate(3-); sn-glycerol 3-phosphate; tripalmitin; water

Pathway: D-Glyceric Acidura